T follicular helper cells
Organism: Homo sapiens
Source: PanglaoDB, cell type

Members (13):
1. BCL6, CD200, CD3D, CD4, CD40LG, CD84, CXCR5, ICOS, IL6R, P2RX7, PDCD1, SLAMF1, TNFSF4